MNXR196601: reaction in the MetaNetX namespace

Reaction: 2 a nascent peptidoglycan dimer (E. faeciums) = D-alanine + a peptidoglycan with D,D cross-links (Enterococcus faecium)
Not balanced or not checked.
Compounds:
- a nascent peptidoglycan dimer (E. faeciums) (MNXM10535; metacycM:CPD-12310), C141H232N22O47P2, charge -2, SMILES CC(=O)N[C@H]1[C@H](O[C@H]2[C@H](O[C@H](C)C(=O)NC(C)C(=O)N[C@H](CCC(=O)N[C@@H](CCCCNC(=O)C[C@@H]([NH3+])C(=O)[O-])C(=O)N[C@H](C)C(=O)N[C@H](C)C(N)=O)C(N)=O)[C@@H](NC(C)=O)[C@@H](OP(=O)([O-])OP(=O)([O-])OC/C=C(/C)CC/C=C(/C)CC/C=C(/C)CC/C=C(/C)CC/C=C(/C)CC/C=C(/C)CC/C=C(/C)CC/C=C(/C)CC/C=C(\C)CC/C=C(\C)CCC=C(C)C)O[C@@H]2CO)O[C@H](CO)[C@@H](O[C@@H]2O[C@H](CO)[C@@H](O[C@@H]3O[C@H](CO)[C@@H](O)[C@H](O)[C@H]3NC(C)=O)[C@H](O[C@H](C)C(=O)N[C@@H](C)C(=O)N[C@H](CCC(=O)N[C@@H](CCCCNC(=O)C[C@@H]([NH3+])C(=O)[O-])C(=O)N[C@H](C)C(=O)N[C@H](C)C(N)=O)C(N)=O)[C@H]2NC(C)=O)[C@@H]1O
- D-alanine (MNXM1105731; chebi:57416), C3H7NO2, charge 0, SMILES C[C@@H]([NH3+])C(=O)[O-]
- a peptidoglycan with D,D cross-links (Enterococcus faecium) (MNXM15408; metacycM:CPD-12311), C224H367N43O86P2*3, charge -1, SMILES [*]O[C@@H]1O[C@H](CO)[C@@H](O[C@@H]2O[C@H](CO)[C@@H](O[C@@H]3O[C@H](CO)[C@@H](O[C@@H]4O[C@H](CO)[C@@H](O[*])[C@H](O)[C@H]4NC(C)=O)[C@H](O[C@H](C)C(=O)NC(C)C(=O)N[C@H](CCC(=O)N[C@H](CCCCNC(=O)C[C@@H]([NH3+])C(=O)NC(=O)[C@H](C)NC(=O)[C@@H](CCCCNC(=O)C[C@@H]([NH3+])C(N)=O)NC(=O)CC[C@@H](NC(=O)C(C)NC(=O)[C@@H](C)O[C@@H]4[C@@H](NC(C)=O)[C@H](O[C@H]5[C@H](O)[C@@H](NC(C)=O)[C@H](O[C@H]6[C@H](O[C@H](C)C(=O)NC(C)C(=O)N[C@H](CCC(=O)N[C@H](CCCCNC(=O)C[C@@H]([NH3+])C(N)=O)C(=O)N[C@@H](C)C(=O)N[C@@H](C)C(=O)[O-])C(N)=O)[C@@H](NC(C)=O)[C@@H](OP(=O)([O-])OP(=O)([O-])OC/C=C(/C)CC/C=C(/C)CC/C=C(/C)CC/C=C(/C)CC/C=C(/C)CC/C=C(/C)CC/C=C(/C)CC/C=C(/C)CC/C=C(\C)CC/C=C(\C)CCC=C(C)C)O[C@@H]6CO)O[C@@H]5CO)O[C@H](CO)[C@H]4O[C@@H]4O[C@H](CO)[C@@H](O[*])[C@H](O)[C@H]4NC(C)=O)C(N)=O)C(=O)N[C@@H](C)C(=O)N[C@@H](C)C(=O)[O-])C(N)=O)[C@H]3NC(C)=O)[C@H](O)[C@H]2NC(C)=O)[C@H](O[C@H](C)C(=O)NC(C)C(=O)N[C@H](CCC(=O)N[C@H](CCCCNC(=O)C[C@@H]([NH3+])C(N)=O)C(=O)N[C@@H](C)C(=O)N[C@@H](C)C(=O)[O-])C(N)=O)[C@H]1NC(C)=O

The same reaction in each source database:
- ModelSEED rxn45479: 2 a peptidoglycan dimer (E. faeciums) = D-Alanine + a peptidoglycan with D,D cross-link (E. faecium)
